References for The Dipicolinic Acid Transporter (DPA-T) Family (TC 9.A.11)

Tovar-Rojo, F., M. Chander, B. Setlow, and P. Setlow. (2002). The products of the spoVA operon are involved in dipicolinic acid uptake into developing spores of Bacillus subtilis. J. Bacteriol. 184: 584-587.
Vepachedu, V.R. and P. Setlow. (2005). Localization of SpoVAD to the inner membrane of spores of Bacillus subtilis. J. Bacteriol. 187: 5677-5682.
Vepachedu, V.R. and P. Setlow. (2006). Role of SpoVA proteins in release of Dipicolinic acid during germination of Bacillus subtilis spores triggered by Dodecylamine or Lysozyme. J. or Bacteriol. 189(5): 1565-1572.
Wilson MJ., Carlson PE., Janes BK. and Hanna PC. (2012). Membrane Topology of the Bacillus anthracis GerH Germinant Receptor Proteins. J Bacteriol. 194(6):1369-77.